Pathway figure: New horizons for studying human hepatotropic infections
Paper: New horizons for studying human hepatotropic infections. Ype P. de Jong, et al. J Clin Invest. 2010 Mar 1;120(3):650-653. PMC2827969, Figure 2
Possible Homo sapiens genes, matched automatically to the figure's text: FAH, PTPN5

Caption: . Tyrosine metabolic pathway affected by FAH deficiency, and the step in this pathway that is inhibited by NTBC.
